Left side:
- a 3-oxo-Delta(4)-steroid [3-oxo-Δ4 steroid]: CHEBI:47909; formula C19H27OR, charge 0; SMILES *C1CCC2C3CCC4=CC(=O)CCC4(C)C3CCC12C
- A [hydrogen acceptor]: CHEBI:13193; formula R, charge 0; SMILES *
Right side:
- a 3-oxo-Delta(1,4)-steroid [3-oxo-Δ1,Δ4-steroid]: CHEBI:77166; formula C19H25OR, charge 0; SMILES *C1CCC2C3CCC4=CC(=O)C=CC4(C)C3CCC12C
- AH2 [hydrogen donor]: CHEBI:17499; formula H2R, charge 0; SMILES [H]*[H]
Reaction SMILES (left to right): *C1CCC2C3CCC4=CC(=O)CCC4(C)C3CCC12C.*>>*C1CCC2C3CCC4=CC(=O)C=CC4(C)C3CCC12C.[H]*[H]
Status: approved, chemically balanced.

Enzymes curated in Swiss-Prot (3 proteins, 3 organisms):
- Mycobacterium tuberculosis (strain ATCC 25618 / H37Rv): kstD, 3-oxosteroid 1-dehydrogenase (P71864; experimental; PMID:21987574)
- Mycolicibacterium smegmatis (strain ATCC 700084 / mc(2)155) (Mycobacterium smegmatis): ksdD, 3-oxosteroid 1-dehydrogenase (A0R4S9; experimental; PMID:16000729)
- Mycobacterium tuberculosis (strain CDC 1551 / Oshkosh): kstD, 3-oxosteroid 1-dehydrogenase (Q7D5C1; by similarity)

Literature: PMID:18031290, PMID:16000729

These participants make up RHEA:53132: a 3-oxo-Delta(4)-steroid + A = a 3-oxo-Delta(1,4)-steroid + AH2
General form of 1 reaction(s):
- androst-4-ene-3,17-dione + A = androsta-1,4-diene-3,17-dione + AH2 (RHEA:51056)
